NCF4: innate immunity interactions
Curated in InnateDB. Organism: Homo sapiens.

NCF2 interacts with NCF4 (physical association). two hybrid, PMID 9490029; affinity chromatography technology, PMID 11893732; two hybrid, PMID 11483497; anti bait coimmunoprecipitation, mature neutrophil, peripheral blood cell, PMID 8760383; affinity chromatography technology, PMID 12813044; affinity chromatography technology, PMID 16782902; anti tag coimmunoprecipitation, PMID 16782902; anti bait coimmunoprecipitation, PMID 16297854
NCF4 physically interacts with NCF2 (physical interaction). two hybrid, PMID 12813044; anti tag coimmunoprecipitation, PMID 12813044; two hybrid, PMID 11483497; pull down, PMID 11483497; two hybrid, PMID 9083043; pull down, PMID 11796733